Protein: STAM2 (signal transducing adaptor molecule 2)
Species: Homo sapiens
Database: PhosphoSitePlus regulatory sites
Protein type: Adaptor/scaffold; Motility/polarity/chemotaxis
UniProt: O75886

Modified sites with a known effect (2):
- Y371 phosphorylation: LVNEAPVySVYSKLH | function: molecular association, regulation | protein binding: UBE2D2 (disrupted) | PMID 18626516
- Y374 phosphorylation: EAPVYSVySKLHPPA | function: molecular association, regulation | protein binding: UBE2D2 (disrupted) | PMID 18626516
